iJB785: Purine and Pyrimidine Biosynthesis
Organism: Synechococcus elongatus PCC 7942
51 reactions and 37 genes.

reaction | equation | compartment | EC | gene rule | PMID
5'-deoxyadenosine nuclosidase | 5'-Deoxyadenosine + H2O → 5'-deoxyribose + Adenine | cytosol | - | - | -
Adenine phosphoribosyltransferase | Adenine + 5-Phospho-alpha-D-ribose 1-diphosphate ⇌ AMP + Diphosphate | cytosol | 2.4.2.8, 2.4.2.7 | None | -
IMP dehydrogenase | H2O + IMP + NAD+ → H+ + NADH + Xanthosine 5'-phosphate | cytosol | 1.1.1.205 | SYNPCC7942_RS09290 | -
GMP synthase | ATP + L-Glutamine + H2O + Xanthosine 5'-phosphate ⇌ AMP + L-Glutamate + GMP + 2 H+ + Diphosphate | cytosol | 6.3.5.2 | SYNPCC7942_RS00960 | -
Guanylate kinase (GMP:ATP) | ATP + GMP ⇌ ADP + GDP | cytosol | 2.7.4.8 | SYNPCC7942_RS06100 | -
Ribonucleoside-diphosphate reductase (ADP) | ADP + Reduced thioredoxin → DADP + H2O + Oxidized thioredoxin | cytosol | 1.17.4.1 | SYNPCC7942_RS08210 | -
Deoxyadenylate kinase | ATP + DAMP ⇌ ADP + DADP | cytosol | 2.7.4.11, 2.7.4.13, 2.7.4.3 | SYNPCC7942_RS11240 | -
Nucleoside-diphosphate kinase (ATP:dADP) | ATP + DADP ⇌ ADP + DATP | cytosol | 2.7.4.6 | SYNPCC7942_RS12670 | -
Dihydoorotic acid dehydrogenase (plastoquinone) | (S)-Dihydroorotate [cytosol] + Plastoquinone [thylakoid membrane] → Orotate [cytosol] + Plastoquinol [thylakoid membrane] | several | - | SYNPCC7942_RS01475 | -
Orotate phosphoribosyltransferase | Orotidine 5'-phosphate + Diphosphate ⇌ Orotate + 5-Phospho-alpha-D-ribose 1-diphosphate | cytosol | 2.4.2.10 | SYNPCC7942_RS13200 | -
Glutamine phosphoribosyldiphosphate amidotransferase | L-Glutamine + H2O + 5-Phospho-alpha-D-ribose 1-diphosphate → L-Glutamate + Diphosphate + 5-Phospho-beta-D-ribosylamine | cytosol | 2.4.2.14 | SYNPCC7942_RS00020 | -
Phosphoribosylglycinamide synthase | ATP + Glycine + 5-Phospho-beta-D-ribosylamine → ADP + N1-(5-Phospho-D-ribosyl)glycinamide + H+ + Phosphate | cytosol | 6.3.4.13 | SYNPCC7942_RS04760 | -
Phosphoribosylglycinamide formyltransferase | 10-Formyltetrahydrofolate + N1-(5-Phospho-D-ribosyl)glycinamide → N2-Formyl-N1-(5-phospho-D-ribosyl)glycinamide + H+ + 5,6,7,8-Tetrahydrofolate | cytosol | 2.1.2.2 | SYNPCC7942_RS04925 | -
Phosphoribosylformylglycinamidine synthase | ATP + N2-Formyl-N1-(5-phospho-D-ribosyl)glycinamide + L-Glutamine + H2O → ADP + 2-(Formamido)-N1-(5-phospho-D-ribosyl)acetamidine + L-Glutamate + H+ + Phosphate | cytosol | 6.3.5.3 | SYNPCC7942_RS00015 and SYNPCC7942_RS04230 and SYNPCC7942_RS04235 | -
Phosphoribosylaminoimidazole synthase | ATP + 2-(Formamido)-N1-(5-phospho-D-ribosyl)acetamidine → ADP + 5-amino-1-(5-phospho-D-ribosyl)imidazole + 2 H+ + Phosphate | cytosol | 6.3.3.1 | SYNPCC7942_RS04395 | -
Phosphoribosylaminoimidazole carboxylase | 5-amino-1-(5-phospho-D-ribosyl)imidazole + ATP + Bicarbonate → 5-phosphoribosyl-5-carboxyaminoimidazole + ADP + H+ + Phosphate | cytosol | 6.3.4.18 | SYNPCC7942_RS07305 | -
Phosphoribosylaminoimidazole carboxylase (mutase rxn) | 5-amino-1-(5-phospho-D-ribosyl)imidazole-4-carboxylate ⇌ 5-phosphoribosyl-5-carboxyaminoimidazole | cytosol | 5.4.99.18 | SYNPCC7942_RS02255 | -
GAR transformylase-T | ATP + Formate + N1-(5-Phospho-D-ribosyl)glycinamide → ADP + N2-Formyl-N1-(5-phospho-D-ribosyl)glycinamide + H+ + Phosphate | cytosol | 2.1.2.- | SYNPCC7942_RS03015 | -
Uracil phosphoribosyltransferase | 5-Phospho-alpha-D-ribose 1-diphosphate + Uracil → Diphosphate + UMP | cytosol | 2.4.2.9 | SYNPCC7942_RS08725 | -
UMP kinase | ATP + UMP ⇌ ADP + UDP | cytosol | 2.7.4.4, 2.7.4.22, 2.7.4.14 | SYNPCC7942_RS02570 | -
Orotidine-5'-phosphate decarboxylase | H+ + Orotidine 5'-phosphate → CO2 + UMP | cytosol | 4.1.1.23 | SYNPCC7942_RS13055 | -
Cytidylate kinase (CMP) | ATP + CMP ⇌ ADP + CDP | cytosol | 2.7.4.25, 2.7.4.14 | SYNPCC7942_RS05900 | -
Ribonucleoside-diphosphate reductase (CDP) | CDP + Reduced thioredoxin → DCDP + H2O + Oxidized thioredoxin | cytosol | 1.17.4.1 | SYNPCC7942_RS08210 | -
Nucleoside-diphosphate kinase (ATP:dCDP) | ATP + DCDP ⇌ ADP + DCTP | cytosol | 2.7.4.6 | SYNPCC7942_RS12670 | -
DCTP deaminase | DCTP + H2O + H+ → DUTP + Ammonium | cytosol | 3.5.4.13 | SYNPCC7942_RS03695 | -
Nucleoside-diphosphate kinase (ATP:dUDP) | ATP + DUDP ⇌ ADP + DUTP | cytosol | 2.7.4.6 | SYNPCC7942_RS12670 | -
Nucleoside-diphosphate kinase (ATP:CDP) | ATP + CDP ⇌ ADP + CTP | cytosol | 2.7.4.6 | SYNPCC7942_RS12670 | -
DCTP deaminase | CTP + H2O + H+ → Ammonium + UTP | cytosol | 3.5.4.13 | SYNPCC7942_RS09635 | -
Nucleoside triphosphate pyrophosphorylase (utp) | H2O + UTP → H+ + Diphosphate + UMP | cytosol | 3.6.1.8, 3.6.1.9 | SYNPCC7942_RS07630 | -
CTP synthase (glutamine) | ATP + L-Glutamine + H2O + UTP → ADP + CTP + L-Glutamate + 2 H+ + Phosphate | cytosol | 6.3.4.2 | SYNPCC7942_RS09920 | -
Nucleoside-diphosphate kinase (ATP:UDP) | ATP + UDP ⇌ ADP + UTP | cytosol | 2.7.4.6 | SYNPCC7942_RS12670 | -
5'-nucleotidase (dAMP) | DAMP + H2O ⇌ Deoxyadenosine + Phosphate | cytosol | 3.1.3.5, 3.1.3.89 | SYNPCC7942_RS10465 | -
Dihydroorotase | (S)-Dihydroorotate + H2O ⇌ N-Carbamoyl-L-aspartate + H+ | cytosol | 3.5.2.3 | SYNPCC7942_RS02485 | -
Aspartate carbamoyltransferase | L-Aspartate + Carbamoyl phosphate ⇌ N-Carbamoyl-L-aspartate + H+ + Phosphate | cytosol | 2.1.3.2 | SYNPCC7942_RS02475 and SYNPCC7942_RS03430 | -
5'-nucleotidase (AMP) | AMP + H2O → Adenosine + Phosphate | cytosol | 3.1.3.5 | SYNPCC7942_RS10465 | -
Adenosine kinase | Adenosine + ATP → ADP + AMP + H+ | cytosol | 2.7.1.74, 2.7.1.20 | - | -
IMP cyclohydrolase | H2O + IMP ⇌ 5-Formamido-1-(5-phospho-D-ribosyl)imidazole-4-carboxamide | cytosol | 2.1.2.3, 3.5.4.10 | SYNPCC7942_RS02020 | -
Ribonucleoside-diphosphate reductase (GDP) | GDP + Reduced thioredoxin → DGDP + H2O + Oxidized thioredoxin | cytosol | 1.17.4.1 | SYNPCC7942_RS08210 | -
Nucleoside-diphosphate kinase (ATP:dGDP) | ATP + DGDP ⇌ ADP + DGTP | cytosol | 2.7.4.6 | SYNPCC7942_RS12670 | -
Nucleoside triphosphate pyrophosphorylase (gtp) | GTP + H2O → GMP + H+ + Diphosphate | cytosol | 3.6.1.8, 3.6.1.-, 3.6.1.9 | SYNPCC7942_RS07630 | -
Phosphoribosylaminoimidazolesuccinocarboxamide synthase | 5-amino-1-(5-phospho-D-ribosyl)imidazole-4-carboxylate + L-Aspartate + ATP ⇌ (S)-2-[5-Amino-1-(5-phospho-D-ribosyl)imidazole-4-carboxamido]succinate + ADP + H+ + Phosphate | cytosol | 6.3.2.6 | SYNPCC7942_RS04770 | -
Adenylosuccinate lyase | (S)-2-[5-Amino-1-(5-phospho-D-ribosyl)imidazole-4-carboxamido]succinate ⇌ 5-Amino-1-(5-Phospho-D-ribosyl)imidazole-4-carboxamide + Fumarate | cytosol | 4.3.2.2 | SYNPCC7942_RS01605 | -
Phosphoribosylaminoimidazolecarboxamide formyltransferase | 10-Formyltetrahydrofolate + 5-Amino-1-(5-Phospho-D-ribosyl)imidazole-4-carboxamide → 5-Formamido-1-(5-phospho-D-ribosyl)imidazole-4-carboxamide + 5,6,7,8-Tetrahydrofolate | cytosol | 2.1.2.3 | SYNPCC7942_RS02020 | -
Uridylate kinase (dUMP) | ATP + DUMP ⇌ ADP + DUDP | cytosol | 2.7.4.13, 2.7.4.4, 2.7.4.9 | SYNPCC7942_RS00470 | -
Adenylosuccinate synthase | L-Aspartate + GTP + IMP → N6-(1,2-Dicarboxyethyl)-AMP + GDP + 2 H+ + Phosphate | cytosol | 6.3.4.4 | SYNPCC7942_RS12245 | -
Adenylsuccinate lyase | N6-(1,2-Dicarboxyethyl)-AMP → AMP + Fumarate | cytosol | 4.3.2.2 | SYNPCC7942_RS01605 | -
Thymidylate synthase (FAD dependent) | DUMP + H+ + 5,10-Methylenetetrahydrofolate + NADPH → DTMP + NADP+ + 5,6,7,8-Tetrahydrofolate | cytosol | 2.1.1.148 | SYNPCC7942_RS05355 | -
DTMP kinase | ATP + DTMP ⇌ ADP + DTDP | cytosol | 2.7.4.13, 2.7.4.12, 2.7.4.9 | SYNPCC7942_RS00470 | -
Nucleoside-diphosphate kinase (ATP:dTDP) | ATP + DTDP ⇌ ADP + DTTP | cytosol | 2.7.4.6 | SYNPCC7942_RS12670 | -
Nucleoside-diphosphate kinase (ATP:GDP) | ATP + GDP ⇌ ADP + GTP | cytosol | 2.7.4.6 | SYNPCC7942_RS12670 | -
Ribonucleoside-diphosphate reductase (UDP) | Reduced thioredoxin + UDP → DUDP + H2O + Oxidized thioredoxin | cytosol | 1.17.4.1 | SYNPCC7942_RS08210 | -